# voltage-gated sodium channel type XI alpha
KEGG ortholog K04843
Symbol: SCN11A, NAV1.9

[Diseases]
  Hereditary sensory and autonomic neuropathy (H00265)
  Familial episodic pain syndrome (H01391)

[Functional classification]
  KEGG Orthology (KO) > Brite Hierarchies > Protein families: signaling and cellular processes > Ion channels
  Ion channels > Voltage-gated cation channels > Sodium channel, voltage-gated (Nav)

[Genes in model organisms]
  Homo sapiens (human): SCN11A
  Mus musculus (house mouse): Scn11a
  Rattus norvegicus (rat): Scn11a

[Cross-references]
  GO: 0005248
  TC: 1.A.1.10.9

[References]
  Dib-Hajj SD et al. Two tetrodotoxin-resistant sodium channels in human dorsal root ganglion neurons. FEBS Lett 462:117-20 (1999) doi:10.1016/S0014-5793(99)01519-7
  Blum R et al. Neurotrophin-evoked depolarization requires the sodium channel Na(V)1.9. Nature 419:687-93 (2002) doi:10.1038/nature01085
